From Beyond the Pale to the Pale Riders: The Emerging Association of Bacteria with Oral Cancer
From Beyond the Pale to the Pale Riders: The Emerging Association of Bacteria with Oral Cancer. Z.R. Fitzsimonds, et al. J Dent Res. 2020 Jun;99(6):604-612. PMC7243420, F2

Antagonistic interactions of Streptococcus gordonii on Porphyromonas gingivalis through activation of the TAK1-NLK host kinase cascade. P. gingivalis can dephosphorylate FOXO1 on serine residues, which prevents translocation from the nucleus to the cytoplasm, thus enhancing activity. When S. gordonii is present, the TAK1-NLK1 pathway is activated, which supersedes the effect of P. gingivalis and increases phosphorylation of FOXO1 on Ser329, thus allowing translocation of FOXO1 to the cytoplasm, where it is inactive. EMT, epithelial-to-mesenchymal transition.

Possible Homo sapiens genes, matched automatically to the figure's text: FOXO1, ZEB2, NLK
